One subsystem of Published model iMP429_fixed, a genome-scale metabolic model of an organism that the file does not name: 1 reaction and 1 gene.
The model file names no subsystems; reactions are grouped by the subsystem or pathway that their identifiers have in BiGG, VMH, KEGG or MetaCyc, so a group may be only a fragment of its pathway.

- 2-Amino-4-hydroxy-6-hydroxymethyl-7,8-dihydropteridine diphosphate + 4-Aminobenzoate -> Dihydropteroate + Diphosphate in the cytosol. dihydropteroate synthase, encoded by stu1543.

Subsystem: Tetrahydramethanopterin Biosynthesis